A drug

## Properties
Formula: C30H39FN4O4. HCl. H2O
Exact mass: 592.2828
Mol weight: 593.13

## Efficacy
Laxative, Growth hormone secretagogue receptor (GHSR) agonist

## Targets
GHSR

## Pathways of the targets
Neuroactive ligand-receptor interaction (hsa04080)

The drug described above: Ulimorelin hydrochloride (USAN)
KEGG drug D09982
Also called: Ulimorelin hydrochloride hydrate

## Classification
Target-based classification of drugs > G Protein-coupled receptors > Rhodopsin family > Ghrelin > GHSR

## Comment
Treatment of gastrointestinal motility disorders
Chemical structure group: DG01338

## Cross-references
CAS: 951326-02-6
PubChem: 135626703
LigandBox: D09982
